ADP-L-glycero-D-manno-heptose 6-epimerase
KEGG ortholog K03274
Symbol: gmhD, rfaD
EC: 5.1.3.20

Reactions catalysed:
  ADP-D-glycero-beta-D-manno-heptose <=> ADP-L-glycero-beta-D-manno-heptose (R05176)

Pathways:
  O-Antigen nucleotide sugar biosynthesis (map00541)
  Metabolic pathways (map01100)
  Biosynthesis of nucleotide sugars (map01250)

Modules:
  ADP-LDmanHep biosynthesis, sedoheptulose-7P => ADP-LDmanHep (M00064)

Functional classification:
  KEGG Orthology (KO) > Brite Hierarchies > Protein families: metabolism > Lipopolysaccharide biosynthesis proteins
  Enzymes > 5. Isomerases > 5.1  Racemases and epimerases > 5.1.3  Acting on carbohydrates and derivatives > 5.1.3.20  ADP-glyceromanno-heptose 6-epimerase
  Lipopolysaccharide biosynthesis proteins > Core region

Genes in model organisms:
  Escherichia coli K-12 MG1655: rfaD
  Pseudomonas aeruginosa PAO1: rfaD

Cross-references:
  COG: COG0451
  GO: 0008712

References:
  Pegues JC et al. Cloning, expression, and characterization of the Escherichia coli K-12 rfaD gene. J Bacteriol 172:4652-60 (1990) PMID:2198271
  Kneidinger B et al. Biosynthesis pathway of ADP-L-glycero-beta-D-manno-heptose in Escherichia coli. J Bacteriol 184:363-9 (2002) doi:10.1128/JB.184.2.363-369.2002
